MNXR187923: reaction in the MetaNetX namespace

Reaction: D-cellotetraose (MNXM1371942) = CELLULOSE (MNXM497080)
Not balanced or not checked.
Compounds:
- D-cellotetraose (MNXM1371942; chebi:62974), C24H42O21, charge 0, SMILES OC[C@H]1O[C@@H](O[C@H]2[C@H](O)[C@@H](O)[C@H](O[C@H]3[C@H](O)[C@@H](O)[C@H](O[C@H]4[C@H](O)[C@@H](O)C(O)O[C@@H]4CO)O[C@@H]3CO)O[C@@H]2CO)[C@H](O)[C@@H](O)[C@@H]1O
- CELLULOSE (MNXM497080; seedM:cpd22518), C24H40O19*2, charge 0, SMILES [*][C@H]1[C@H](O)[C@@H](O)[C@H](O[C@H]2[C@H](O)[C@@H](O)[C@H](O[C@H]3[C@H](O)[C@@H](O)[C@H](O[C@H]4[C@H](O)[C@@H](O)[C@H]([*])O[C@@H]4CO)O[C@@H]3CO)O[C@@H]2CO)O[C@@H]1CO

The same reaction in each source database:
- ModelSEED rxn48306: CELLULOSE = Cellotetraose
